TAOK1: innate immunity interactions
Curated in InnateDB. Organism: Homo sapiens.

TAOK1 physically interacts with MAP3K7 (physical interaction). anti tag coimmunoprecipitation, kidney cell line, PMID 16893890